Organism: Rattus norvegicus (Rat)

Member: Dihydroxyacetone phosphate acyltransferase, gene Gnpat, UniProt Q9ES71, EC 2.3.1.42
  dihydroxyacetone phosphate + an acyl-CoA => a 1-acylglycerone 3-phosphate + CoA [RHEA:17657]
  dihydroxyacetone phosphate + hexadecanoyl-CoA => 1-hexadecanoylglycerone 3-phosphate + CoA [RHEA:40715]
  Location: Peroxisome membrane; Peripheral membrane protein; Matrix side
  Evidence for the pathway: by similarity
Member: Cytosolic phospholipase A2, gene Pla2g4a, UniProt P50393, EC 3.1.1.4, 3.1.1.5
  a 1,2-diacyl-sn-glycero-3-phosphocholine + H2O => a 1-acyl-sn-glycero-3-phosphocholine + a fatty acid + H(+) [RHEA:15801]
  a 1-O-alkyl-2-acyl-sn-glycero-3-phosphocholine + H2O => a 1-O-alkyl-sn-glycero-3-phosphocholine + a fatty acid + H(+) [RHEA:36231]
  a 1-acyl-sn-glycero-3-phosphocholine + H2O => sn-glycerol 3-phosphocholine + a fatty acid + H(+) [RHEA:15177]
  1-hexadecanoyl-2-(5Z,8Z,11Z,14Z-eicosatetraenoyl)-sn-glycero-3-phosphocholine + H2O => 1-hexadecanoyl-sn-glycero-3-phosphocholine + (5Z,8Z,11Z,14Z)-eicosatetraenoate + H(+) [RHEA:40427]
  1,2-di-(5Z,8Z,11Z,14Z-eicosatetraenoyl)-sn-glycero-3-phosphocholine + H2O => 1-(5Z,8Z,11Z,14Z-eicosatetraenoyl)-sn-glycero-3-phosphocholine + (5Z,8Z,11Z,14Z)-eicosatetraenoate + H(+) [RHEA:41075]
  1-octadecanoyl-2-(5Z,8Z,11Z,14Z-eicosatetraenoyl)-sn-glycero-3-phosphocholine + H2O => 1-octadecanoyl-sn-glycero-3-phosphocholine + (5Z,8Z,11Z,14Z)-eicosatetraenoate + H(+) [RHEA:40519]
  1-hexadecanoyl-2-(9Z,12Z-octadecadienoyl)-sn-glycero-3-phosphocholine + H2O => (9Z,12Z)-octadecadienoate + 1-hexadecanoyl-sn-glycero-3-phosphocholine + H(+) [RHEA:40811]
  1-octadecanoyl-2-(9Z,12Z,15Z-octadecatrienoyl)-sn-glycero-3-phosphocholine + H2O => (9Z,12Z,15Z)-octadecatrienoate + 1-octadecanoyl-sn-glycero-3-phosphocholine + H(+) [RHEA:41307]
  1-(5Z,8Z,11Z,14Z-eicosatetraenoyl)-2-hexadecanoyl-sn-glycero-3-phosphocholine + H2O => 1-(5Z,8Z,11Z,14Z-eicosatetraenoyl)-sn-glycero-3-phosphocholine + hexadecanoate + H(+) [RHEA:41071]
  1-O-hexadecyl-2-(5Z,8Z,11Z,14Z)-eicosatetraenoyl-sn-glycero-3-phosphocholine + H2O => 1-O-hexadecyl-sn-glycero-3-phosphocholine + (5Z,8Z,11Z,14Z)-eicosatetraenoate + H(+) [RHEA:41067]
  1,2-di-(9Z-octadecenoyl)-sn-glycero-3-phospho-(1'-sn-glycerol) + H2O => 1-(9Z-octadecenoyl)-sn-glycero-3-phospho-(1'-sn-glycerol) + (9Z)-octadecenoate + H(+) [RHEA:41123]
  1-octadecanoyl-2-(5Z,8Z,11Z,14Z-eicosatetraenoyl)-sn-glycero-3-phosphate + H2O => 1-octadecanoyl-sn-glycero-3-phosphate + (5Z,8Z,11Z,14Z)-eicosatetraenoate + H(+) [RHEA:40451]
  1-hexadecanoyl-sn-glycero-3-phosphocholine + H2O => sn-glycerol 3-phosphocholine + hexadecanoate + H(+) [RHEA:40435]
  2-(prostaglandin E2)-sn-glycero-3-phosphoethanolamine + H2O => sn-glycero-3-phosphoethanolamine + prostaglandin E2 + H(+) [RHEA:53704]
  2-[(15S)-hydroxy-(5Z,8Z,11Z,13E)-eicosatetraenoyl]-sn-glycero-3-phosphocholine + H2O => (15S)-hydroxy-(5Z,8Z,11Z,13E)-eicosatetraenoate + sn-glycerol 3-phosphocholine + H(+) [RHEA:53700]
  2-[(15R)-hydroxy-(5Z,8Z,11Z,13E)-eicosatetraenoyl]-sn-glycero-3-phosphocholine + H2O => (15R)-hydroxy-(5Z,8Z,11Z,13E)-eicosatetraenoate + sn-glycerol 3-phosphocholine + H(+) [RHEA:53696]
  2-(prostaglandin E2)-sn-glycero-3-phosphocholine + H2O => prostaglandin E2 + sn-glycerol 3-phosphocholine + H(+) [RHEA:53692]
  2-[(11R)-hydroxy-(5Z,8Z,12E,14Z)-eicosatetraenoyl]-sn-glycero-3-phosphocholine + H2O => (11R)-hydroxy-(5Z,8Z,12E,14Z)-eicosatetraenoate + sn-glycerol 3-phosphocholine + H(+) [RHEA:53688]
  1-(5Z,8Z,11Z,14Z-eicosatetraenoyl)-2-O-hexadecyl-sn-glycero-3-phosphocholine + H2O => 2-O-hexadecyl-sn-glycero-3-phosphocholine + (5Z,8Z,11Z,14Z)-eicosatetraenoate + H(+) [RHEA:41271]
  1-octadecanoyl-2-(5Z,8Z,11Z,14Z-eicosatetraenoyl)-sn-glycero-3-phosphocholine + glycerol => 1-(5Z,8Z,11Z,14Z-eicosatetraenoyl)-glycerol + 1-octadecanoyl-sn-glycero-3-phosphocholine [RHEA:41099]
  1-octadecanoyl-2-(9Z,12Z,15Z-octadecatrienoyl)-sn-glycero-3-phosphocholine + glycerol => 1-(9Z,12Z,15Z-octadecatrienoyl)-glycerol + 1-octadecanoyl-sn-glycero-3-phosphocholine [RHEA:41087]
  Regulation: Activated by cytosolic calcium, which is necessary for binding to membrane lipids. Activated by phosphorylation in response to mitogenic stimuli.
  Location: Cytoplasm. Golgi apparatus membrane. Nucleus envelope
  Function: Has primarily calcium-dependent phospholipase and lysophospholipase activities, with a major role in membrane lipid remodeling and biosynthesis of lipid mediators of the inflammatory response (By similarity). Plays an important role in embryo implantation and parturition through its ability to trigger prostanoid production (By similarity). Preferentially hydrolyzes the ester bond of the fatty acyl group attached at sn-2 position of phospholipids (phospholipase A2 activity). Selectively hydrolyzes sn-2 arachidonoyl group from membrane phospholipids, providing the precursor for eicosanoid biosynthesis via the cyclooxygenase pathway. In an alternative pathway of eicosanoid biosynthesis, hydrolyzes sn-2 fatty acyl chain of eicosanoid lysophospholipids to release free bioactive eicosanoids. Hydrolyzes the ester bond of the fatty acyl group attached at sn-1 position of phospholipids (phospholipase A1 activity) only if an ether linkage rather than an ester linkage is present at the sn-2 position. This hydrolysis is not stereospecific. Has calcium-independent phospholipase A2 and lysophospholipase activities in the presence of phosphoinositides. Has O-acyltransferase activity. Catalyzes the transfer of fatty acyl chains from phospholipids to a primary hydroxyl group of glycerol (sn-1 or sn-3), potentially contributing to monoacylglycerol synthesis (By similarity).
  Evidence for the pathway: by similarity

Pathway: glycerophospholipid metabolism (membrane lipid metabolism) in Rattus norvegicus (Rat).
